MNXR119156: reaction in the MetaNetX namespace

Reaction: 2-aminoprop-2-enoate + S-sulfanyl-L-cysteine = L-cystine
Mass and charge balanced.
Compounds:
- 2-aminoprop-2-enoate (MNXM734499; chebi:76565), C3H5NO2, charge 0, SMILES C=C([NH3+])C(=O)[O-]
- S-sulfanyl-L-cysteine (MNXM735173; chebi:58591), C3H7NO2S2, charge 0, SMILES [NH3+][C@@H](CSS)C(=O)[O-]
- L-cystine (MNXM927; chebi:35491), C6H12N2O4S2, charge 0, SMILES [NH3+][C@@H](CSSC[C@H]([NH3+])C(=O)[O-])C(=O)[O-]

The same reaction in each source database:
- MetaCyc RXN-15128: L-cystine = 2-aminoprop-2-enoate + S-sulfanyl-L-cysteine
- Rhea 52040: L-cystine = S-sulfanyl-L-cysteine + 2-aminoprop-2-enoate
- ModelSEED rxn42073: Cystine = Thiocysteine + Dehydroalanine
